Pathway: diglucosyl-diacylglycerol biosynthesis
Organism: Bacillus pumilus (strain SAFR-032)

Class: Glycolipid metabolism

Member: Processive diacylglycerol beta-glucosyltransferase, gene ugtP (BPUM_1928), UniProt A8FED1, EC 2.4.1.315
  a 1,2-diacyl-3-O-(beta-D-glucopyranosyl)-sn-glycerol + UDP-alpha-D-glucose = a 1,2-diacyl-3-O-(beta-D-Glc-(1->6)-beta-D-Glc)-sn-glycerol + UDP + H(+) [RHEA:39031]
  a 1,2-diacyl-3-O-(beta-D-Glc-(1->6)-beta-D-Glc)-sn-glycerol + UDP-alpha-D-glucose = a 1,2-diacyl-3-O-(beta-D-Glc-(1->6)-beta-D-Glc-(1->6)-beta-D-Glc)-sn-glycerol + UDP + H(+) [RHEA:39027]
  a 1,2-diacyl-sn-glycerol + UDP-alpha-D-glucose = a 1,2-diacyl-3-O-(beta-D-glucopyranosyl)-sn-glycerol + UDP + H(+) [RHEA:17285]
  Location: Cell membrane
  Evidence for the pathway: by sequence model
